iECDH10B_1368: Valine, Leucine, and Isoleucine Metabolism
Organism: Escherichia coli str. K-12 substr. DH10B
12 reactions and 9 genes.

reaction | equation | compartment | EC | gene rule | PMID
DHAD1: Dihydroxy-acid dehydratase (2,3-dihydroxy-3-methylbutanoate) | (R)-2,3-Dihydroxy-3-methylbutanoate -> 3-Methyl-2-oxobutanoate + H2O | cytosol | 4.2.1.9 | ilvD | -
VPAMTr_copy1: Valine-pyruvate aminotransferase | 3-Methyl-2-oxobutanoate + L-Alanine <-> Pyruvate + L-Valine | cytosol | 2.6.1.66 | avtA | -
ACHBS: 2-aceto-2-hydroxybutanoate synthase | 2-Oxobutanoate + H+ + Pyruvate -> (S)-2-Aceto-2-hydroxybutanoate + CO2 | cytosol | 2.2.1.6 | ilvN and ilvB | -
KARA2: Ketol-acid reductoisomerase (2-Acetolactate) | (S)-2-Aceto-2-hydroxybutanoate + H+ + NADPH <-> (R)-2,3-Dihydroxy-3-methylpentanoate + NADP+ | cytosol | 1.1.1.86 | ilvC | -
DHAD2: Dihydroxy-acid dehydratase (2,3-dihydroxy-3-methylpentanoate) | (R)-2,3-Dihydroxy-3-methylpentanoate -> (S)-3-Methyl-2-oxopentanoate + H2O | cytosol | 4.2.1.9 | ilvD | -
ILETA: Isoleucine transaminase | 2-Oxoglutarate + L-Isoleucine <-> (S)-3-Methyl-2-oxopentanoate + L-Glutamate | cytosol | 2.6.1.42 | ilvE | -
LEUTAi: Leucine transaminase (irreversible) | 4-Methyl-2-oxopentanoate + L-Glutamate -> 2-Oxoglutarate + L-Leucine | cytosol | 2.6.1.42, 2.6.1.6, 2.6.1.67 | ilvE or tyrB | -
VALTA: Valine transaminase | 2-Oxoglutarate + L-Valine <-> 3-Methyl-2-oxobutanoate + L-Glutamate | cytosol | 2.6.1.42, 2.6.1.6 | ilvE | -
ACLS: Acetolactate synthase | H+ + 2 Pyruvate -> (S)-2-Acetolactate + CO2 | cytosol | 2.2.1.6 | ilvN and ilvB | -
KARA1: Ketol-acid reductoisomerase (2,3-dihydroxy-3-methylbutanoate) | (R)-2,3-Dihydroxy-3-methylbutanoate + NADP+ <-> (S)-2-Acetolactate + H+ + NADPH | cytosol | 1.1.1.86, 1.1.1.383 | ilvC | -
OMCDC: 2-Oxo-4-methyl-3-carboxypentanoate decarboxylation | 3-Carboxy-4-methyl-2-oxopentanoate + H+ -> 4-Methyl-2-oxopentanoate + CO2 | cytosol | 1.1.1.85 | none (spontaneous) | -
THRD_L: L-threonine deaminase | L-Threonine -> 2-Oxobutanoate + Ammonium | cytosol | 4.3.1.19 | tdcB or ilvA | -

Genes: ilvN, ilvB, ilvD, ilvE, ilvC, tyrB, tdcB, ilvA, avtA